Data on one enzyme class from the literature (BRENDA) (part 1 of 13)
Reaction: proteolytic degradation of proteins

Enzyme: EC 3.4.24.B4: matrix metalloproteinase-13.
Class: Hydrolases > Acting on peptide bonds (peptidases) > Metalloendopeptidases
Synonyms: collagenase, collagenase 3, collagenase-3, M10.013, matrix metalloproteinase 13, matrix metalloproteinase-13, MMP-13, MMP13, More, UMRCASE
Protein:
- Homo sapiens, Rattus norvegicus, Bos taurus, Mus musculus, Gallus gallus, Canis lupus familiaris, Oryctolagus cuniculus, Danio rerio [Heikkilae 2002, Leeman 2002, Knaeuper 1996, Knaeuper 1997, Barmina 1999, Deng 2000, Bakke 2004, Noe 2004, Kim 2005, Wu 2005, Nakamura 2004, Sulkala 2004, Nakashima 2006, Zijlstra 2004, Heathfield 2004, Toriseva 2006, Kuivanen 2006, Inada 2004, Leonardi 2007, Leonardi 2008, Suri 2008, Danfelter 2007, Fallowfield 2007, Mukhin 2006, Leivonen 2006]
- further papers [Behonick 2007, Rodriguez Faba 2007, Zhang 2008, Cuadrado 2009, Li 2008, Monovich 2009, Sakao 2008, Kolodziej 2010a, Luukkaa 2009, Ansell 2009, Lausch 2009, Choi 2009, Boileau 2009, Rasheed 2009, Baragi 2009, Hayashida 2009, Akhtar 2010, Borzi 2010, Settle 2010, Lu 2010, Achari 2009, Li 2009, Heim-Riether 2009, Kolodziej 2010b, Gao 2010]
- further papers [Ziegler 2010, Tardif 2009, Ma 2009, Tan 2009a, Varga 2009, Kim 2009, Selvamurugan 2009, Mak 2010, Kumamoto 2009, Yang 2011, Yang 2009, Shimizu 2010, Tan 2009b, Lu 2009, Hernandez Rios 2009, Pirhan 2009, Hong 2009, Blaney Davidson 2009, Fortier 2010, Julovi 2010, Tabuchi 2009, Kimura 2009, Li 2011, Im 2009, Kardesler 2010]
- further papers [Leonardi 2010, Ahmad 2009b, Long 2010, Kothapalli 2010, Kim 2010, Li 2010, Giano 2011, Fobian 2011, De Savi 2011, Tommasi 2011, Zhang 2010, Taylor 2011, Meierjohann 2010, Waldron 2018, Zhang 2015]
- 129/Sv and C57BL/6J mice; Mus musculus [Hattori 2009]
- Balb/c mice; Mus musculus [Nannuru 2010]
- C57BL/6 mice; Mus musculus [Ma 2009]
- C57BL/6 mice, wild-type and MMP13-/- mice; Mus musculus [Lederle 2010]
- ICR mice; Mus musculus [Fukui 2010]
- Sprague-Dawley rats; Rattus norvegicus [Tsai 2010, Kimura 2009]
- adult Wistar rats; Rattus norvegicus [Emingil 2010]
- adult male and female Sprague Dawley rats; Rattus norvegicus [Cho 2010]
- albino Sprague Dawley; Rattus norvegicus [Calabro 2004]
- gene Mmp13; Mus musculus, Mus musculus C57BL/6 [Lecomte 2011]
- male C57BL/6N mice and STR/ort mice; Mus musculus [Blaney Davidson 2009]
- male Sprague-Dawley IGS rats; Rattus norvegicus [Baragi 2009]
- mature female beagles with osteoarthritis; Canis lupus familiaris [Settle 2010]
- mice deficient in apolipopotein E (apoE -/-) in a C57BL/6J background; Mus musculus [Cheng 2009]
- patients with cutaneous malignant melanoma; Homo sapiens [Corte 2006]
- rat fibrosis model; Rattus norvegicus [Reiter 2006]
- rat model of permanent ischemia; Rattus norvegicus [Cuadrado 2009]
- wild-type and HDAC4-deficient mice; Mus musculus [Shimizu 2010]
- A0A142EHU4; Cervus nippon [Zhang 2016]
- E3SW76; Ictalurus punctatus [Jiang 2010]
- MMP13 (B5X4P7); Salmo salar [Wargelius 2010]
- MMP13 (O18927) (precursor); Equus caballus [Boeckmann 2003]
- MMP13 (O77656) (precursor); Bos taurus [Boeckmann 2003]
- Mmp13 (P23097) (precursor fragment); Rattus norvegicus [Boeckmann 2003]
- Mmp13 (P33435); Mus musculus [Waldron 2018]
- Mmp13 (P33435) (precursor); Mus musculus [Botos 1999]

References:
[Boeckmann 2003] Boeckmann, B.; Bairoch, A.; Apweiler, R.; Blatter, M.C.; Estreicher, A.; Gasteiger, E.; Martin M.J.; Michoud, K.; O'Donovan, C.; Phan, I.; Pilbout, S.; Schneider, M. The SWISS-PROT protein knowledgebase and its supplement TrEMBL (2003), Nucleic Acids Res., 31, 365-370.
[Heikkilae 2002] Heikkilae, P.; Teronen, O.; Moilanen, M.; Konttinen, Y.T.; Hanemaaijer, R.; Laitinen, M.; Maisi, P.; van der Pluijm, G.; Bartlett, J.D.; Salo, T.; Sorsa, T. Bisphosphonates inhibit stromelysin-1 (MMP-3), matrix metalloelastase (MMP-12), collagenase-3 (MMP-13) and enamelysin (MMP-20), but not urokinase-type plasminogen activator, and diminish invasion and migration of human malignant and endothelial cell lines (2002), Anticancer Drugs, 13, 245-254.
[Leeman 2002] Leeman, M.F.; Curran, S.; Murray, G.I. The structure, regulation, and function of human matrix metalloproteinase-13 (2002), Crit. Rev. Biochem. Mol. Biol., 37, 149-166.
[Knaeuper 1996] Knaeuper, V.; Lopez-Otin, C.; Smith, B.; Knight, G.; Murphy, G. Biochemical characterization of human collagenase-3 (1996), J. Biol. Chem., 271, 1544-1550.
[Knaeuper 1997] Knaeuper, V.; Cowell, S.; Smith, B.; Lopez-Otin, C.; O'Shea, M.; Morris, H.; Zardi, L.; Murphy, G. The role of the C-terminal domain of human collagenase-3 (MMP-13) in the activation of procollagenase-3, substrate specificity, and tissue inhibitor of metalloproteinase interaction (1997), J. Biol. Chem., 272, 7608-7616.
[Barmina 1999] Barmina, O.Y.; Walling, H.W.; Fiacco, G.J.; Freije, J.M.; Lopez-Otin, C.; Jeffrey, J.J.; Partridge, N.C. Collagenase-3 binds to a specific receptor and requires the low density lipoprotein receptor-related protein for internalization (1999), J. Biol. Chem., 274, 30087-30093.
[Deng 2000] Deng, S.J.; Bickett, D.M.; Mitchell, J.L.; Lambert, M.H.; Blackburn, R.K.; Carter, H.L., 3rd; Neugebauer, J.; Pahel, G.; Weiner, M.P.; Moss, M.L. Substrate specificity of human collagenase 3 assessed using a phage-displayed peptide library (2000), J. Biol. Chem., 275, 31422-31427.
[Botos 1999] Botos, I.; Meyer, E.; Swanson, S.M.; Lemaitre, V.; Eeckhout, Y.; Meyer, E.F. Structure of recombinant mouse collagenase-3 (MMP-13) (1999), J. Mol. Biol., 292, 837-844.
[Bakke 2004] Bakke, L.J.; Li, Q.; Cassar, C.A.; Dow, M.P.; Pursley, J.R.; Smith, G.W. Gonadotropin surge-induced differential upregulation of collagenase-1 (MMP-1) and collagenase-3 (MMP-13) mRNA and protein in bovine preovulatory follicles (2004), Biol. Reprod., 71, 605-612.
[Noe 2004] Noe, M.C.; Snow, S.L.; Wolf-Gouveia, L.A.; Mitchell, P.G.; Lopresti-Morrow, L.; Reeves, L.M.; Yocum, S.A.; Liras, J.L.; Vaughn, M. 3-Hydroxy-4-arylsulfonyltetrahydropyranyl-3-hydroxamic acids are novel inhibitors of MMP-13 and aggrecanase (2004), Bioorg. Med. Chem. Lett., 14, 4727-4730.
[Kim 2005] Kim, S.H.; Pudzianowski, A.T.; Leavitt, K.J.; Barbosa, J.; McDonnell, P.A.; Metzler, W.J.; Rankin, B.M.; Liu, R.; Vaccaro, W.; Pitts, W. Structure-based design of potent and selective inhibitors of collagenase-3 (MMP-13) (2005), Bioorg. Med. Chem. Lett., 15, 1101-1106.
[Wu 2005] Wu, J.; Rush, T.S.; Hotchandani, R.; Du, X.; Geck, M.; Collins, E.; Xu, Z.B.; Skotnicki, J.; Levin, J.I.; Lovering, F.E. Identification of potent and selective MMP-13 inhibitors (2005), Bioorg. Med. Chem. Lett., 15, 4105-4109.
[Reiter 2006] Reiter, L.A.; Freeman-Cook, K.D.; Jones, C.S.; Martinelli, G.J.; Antipas, A.S.; Berliner, M.A.; Datta, K.; Downs, J.T.; Eskra, J.D.; Forman, M.D.; Greer, E.M.; Guzman, R.; Hardink, J.R.; Janat, F.; Keene, N.F.; Laird, E.R.; Liras, J.L.; Lopresti-Morrow, L.L.; Mitchell, P.G.; Pandit, J.; Robertson, D.; Sperger, D. Potent, selective pyrimidinetrione-based inhibitors of MMP-13 (2006), Bioorg. Med. Chem. Lett., 16, 5822-5826.
[Nakamura 2004] Nakamura, H.; Sato, G.; Hirata, A.; Yamamoto, T. Immunolocalization of matrix metalloproteinase-13 on bone surface under osteoclasts in rat tibia (2004), Bone, 34, 48-56.
[Sulkala 2004] Sulkala, M.; Paeaekkoenen, V.; Larmas, M.; Salo, T.; Tjaederhane, L. Matrix metalloproteinase-13 (MMP-13, collagenase-3) is highly expressed in human tooth pulp (2004), Connect. Tissue Res., 45, 231-237.
[Calabro 2004] Calabro, A.; Grappone, C.; Pellegrini, G.; Evangelista, S.; Tramontana, M.; Schuppan, D.; Herbst, H.; Milani, S. Spatial and temporal pattern of expression of interstitial collagenase, stromelysin/transin, gelatinase A, and TIMP-1 during experimental gastric ulcer healing (2004), Digestion, 70, 127-138.
[Nakashima 2006] Nakashima, A.; Tamura, M. Regulation of matrix metalloproteinase-13 and tissue inhibitor of matrix metalloproteinase-1 gene expression by WNT3A and bone morphogenetic protein-2 in osteoblastic differentiation (2006), Front. Biosci., 11, 1667-1678.
[Corte 2006] Corte, M.D.; Gonzalez, L.O.; Corte, M.G.; Quintela, I.; Pidal, I.; Bongera, M.; Vizoso, F. Collagenase-3 (MMP-13) expression in cutaneous malignant melanoma (2006), Int. J. Biol. Markers, 20, 242-248.
[Zijlstra 2004] Zijlstra, A.; Aimes, R.T.; Zhu, D.; Regazzoni, K.; Kupriyanova, T.; Seandel, M.; Deryugina, E.I.; Quigley, J.P. Collagenolysis-dependent angiogenesis mediated by matrix metalloproteinase-13 (collagenase-3) (2004), J. Biol. Chem., 279, 27633-27645.
[Heathfield 2004] Heathfield, T.F.; Oennerfjord, P.; Dahlberg, L.; Heinegard, D. Cleavage of fibromodulin in cartilage explants involves removal of the N-terminal tyrosine sulfate-rich region by proteolysis at a site that is sensitive to matrix metalloproteinase-13 (2004), J. Biol. Chem., 279, 6286-6295.
[Toriseva 2006] Toriseva, M.J.; Ala-Aho, R.; Karvinen, J.; Baker, A.H.; Marjomaeki, V.S.; Heino, J.; Kaehaeri, V.M. Collagenase-3 (MMP-13) enhances remodeling of three-dimensional collagen and promotes survival of human skin fibroblasts (2006), J. Invest. Dermatol., 127, 49-59.
[Kuivanen 2006] Kuivanen, T.T.; Jeskanen, L.; Kylloenen, L.; Impola, U.; Saarialho-Kere, U.K. Transformation-specific matrix metalloproteinases, MMP-7 and MMP-13, are present in epithelial cells of keratoacanthomas (2006), Mod. Pathol., 19, 1203-1212.
[Inada 2004] Inada, M.; Wang, Y.; Byrne, M.H.; Rahman, M.U.; Miyaura, C.; Lopez-Otin, C.; Krane, S.M. Critical roles for collagenase-3 (Mmp13) in development of growth plate cartilage and in endochondral ossification (2004), Proc. Natl. Acad. Sci. USA, 101, 17192-17197.
[Leonardi 2007] Leonardi, R.; Talic, N.F.; Loreto, C. MMP-13 (collagenase 3) immunolocalisation during initial orthodontic tooth movement in rats (2007), Acta Histochem., 109, 215-220.
[Leonardi 2008] Leonardi, R.; Loreto, C.; Barbato, E.; Caltabiano, R.; Lombardo, C.; Musumeci, G.; Muzio, L.L. MMP-13 (collagenase 3) localization in human temporomandibular joint discs with internal derangement (2008), Acta Histochem., 110, 314-318.
[Suri 2008] Suri, L.; Damoulis, P.D.; Le, T.; Gagari, E. Expression of MMP-13 (collagenase-3) in long-term cultures of human dental pulp cells (2008), Arch. Oral Biol., 53, 791-799.
[Danfelter 2007] Danfelter, M.; Oennerfjord, P.; Heinegard, D. Fragmentation of proteins in cartilage treated with interleukin-1: Specific cleavage of type IX collagen by matrix metalloproteinase 13 releases the NC4 domain (2007), J. Biol. Chem., 282, 36933-36941.
[Fallowfield 2007] Fallowfield, J.A.; Mizuno, M.; Kendall, T.J.; Constandinou, C.M.; Benyon, R.C.; Duffield, J.S.; Iredale, J.P. Scar-associated macrophages are a major source of hepatic matrix metalloproteinase-13 and facilitate the resolution of murine hepatic fibrosis (2007), J. Immunol., 178, 5288-5295.
[Mukhin 2006] Mukhin, Y.V.; Gooz, M.; Raymond, J.R.; Garnovskaya, M.N. Collagenase-2 and -3 mediate epidermal growth factor receptor transactivation by bradykinin B2 receptor in kidney cells (2006), J. Pharmacol. Exp. Ther., 318, 1033-1043.
[Leivonen 2006] Leivonen, S.K.; Ala-Aho, R.; Koli, K.; Grenman, R.; Peltonen, J.; Kaehaeri, V.M. Activation of Smad signaling enhances collagenase-3 (MMP-13) expression and invasion of head and neck squamous carcinoma cells (2006), Oncogene, 25, 2588-2600.
[Behonick 2007] Behonick, D.J.; Xing, Z.; Lieu, S.; Buckley, J.M.; Lotz, J.C.; Marcucio, R.S.; Werb, Z.; Miclau, T.; Colnot, C. Role of matrix metalloproteinase 13 in both endochondral and intramembranous ossification during skeletal regeneration (2007), PLoS ONE, 2, e1150.
[Rodriguez Faba 2007] Rodriguez Faba, O.; Fernandez Gomez, J.M.; Palou Redorta, J.; Escaf Barmadah, S.; Vizoso, F.; Villavicencio Mavrich, H. Significance of collagenase 3 (matrix metalloproteinase 13) in invasive bladder cancer: correlation with pathological parameters (2007), Urol. Int., 78, 140-144.
[Zhang 2008] Zhang, B.; Cao, X.; Liu, Y.; Cao, W.; Zhang, F.; Zhang, S.; Li, H.; Ning, L.; Fu, L.; Niu, Y.; Niu, R.; Sun, B.; Hao, X. Tumor-derived matrix metalloproteinase-13 (MMP-13) correlates with poor prognoses of invasive breast cancer (2008), BMC Cancer, 8, 83.
[Cuadrado 2009] Cuadrado, E.; Rosell, A.; Borrell-Pages, M.; Garcia-Bonilla, L.; Hernandez-Guillamon, M.; Ortega-Aznar, A.; Montaner, J. Matrix metalloproteinase-13 is activated and is found in the nucleus of neural cells after cerebral ischemia (2009), J. Cereb. Blood Flow Metab., 29, 398-410.
[Li 2008] Li, J.J.; Nahra, J.; Johnson, A.R.; Bunker, A.; OBrien, P.; Yue, W.S.; Ortwine, D.F.; Man, C.F.; Baragi, V.; Kilgore, K.; Dyer, R.D.; Han, H.K. Quinazolinones and pyrido[3,4-d]pyrimidin-4-ones as orally active and specific matrix metalloproteinase-13 inhibitors for the treatment of osteoarthritis (2008), J. Med. Chem., 51, 835-841.
[Monovich 2009] Monovich, L.G.; Tommasi, R.A.; Fujimoto, R.A.; Blancuzzi, V.; Clark, K.; Cornell, W.D.; Doti, R.; Doughty, J.; Fang, J.; Farley, D.; Fitt, J.; Ganu, V.; Goldberg, R.; Goldstein, R.; Lavoie, S.; Kulathila, R.; Macchia, W.; Parker, D.T.; Melton, R.; OByrne, E.; Pastor, G.; Pellas, T.; Quadros, E.; Reel, N. Discovery of potent, selective, and orally active carboxylic acid based inhibitors of matrix metalloproteinase-13 (2009), J. Med. Chem., 52, 3523-3538.
[Sakao 2008] Sakao, K.; Takahashi, K.A.; Mazda, O.; Arai, Y.; Tonomura, H.; Inoue, A.; Saito, M.; Fujioka, M.; Takamiya, H.; Imanishi, J.; Kubo, T. Enhanced expression of interleukin-6, matrix metalloproteinase-13, and receptor activator of NF-kappaB ligand in cells derived from osteoarthritic subchondral bone (2008), J. Orthop. Sci., 13, 202-210.
[Kolodziej 2010a] Kolodziej, S.A.; Hockerman, S.L.; Boehm, T.L.; Carroll, J.N.; DeCrescenzo, G.A.; McDonald, J.J.; Mischke, D.A.; Munie, G.E.; Fletcher, T.R.; Rico, J.G.; Stehle, N.W.; Swearingen, C.; Becker, D.P. Orally bioavailable dual MMP-1/MMP-14 sparing, MMP-13 selective alpha-sulfone hydroxamates (2010), Bioorg. Med. Chem. Lett., 20, 3557-3560.
[Luukkaa 2009] Luukkaa, H.; Klemi, P.; Leivo, I.; Maekitie, A.A.; Irish, J.; Gilbert, R.; Perez-Ordonez, B.; Hirsimaeki, P.; Vahlberg, T.; Kivisaari, A.; Kaehaeri, V.M.; Grenman, R. Expression of matrix metalloproteinase-1, -7, -9, -13, Ki-67, and HER-2 in epithelial-myoepithelial salivary gland cancer (2009), Head Neck, 32, 1019-1027.
[Tsai 2010] Tsai, W.C.; Hsu, C.C.; Chang, H.N.; Lin, Y.C.; Lin, M.S.; Pang, J.H. Ibuprofen upregulates expressions of matrix metalloproteinase-1, -8, -9, and -13 without affecting expressions of types I and III collagen in tendon cells (2010), J. Orthop. Res., 28, 487-491.
[Ansell 2009] Ansell, A.; Jerhammar, F.; Ceder, R.; Grafstroem, R.; Grenman, R.; Roberg, K. Matrix metalloproteinase-7 and -13 expression associate to cisplatin resistance in head and neck cancer cell lines (2009), Oral Oncol., 45, 866-871.
[Lausch 2009] Lausch, E.; Keppler, R.; Hilbert, K.; Cormier-Daire, V.; Nikkel, S.; Nishimura, G.; Unger, S.; Spranger, J.; Superti-Furga, A.; Zabel, B. Mutations in MMP9 and MMP13 determine the mode of inheritance and the clinical spectrum of metaphyseal anadysplasia (2009), Am. J. Hum. Genet., 85, 168-178.
[Hattori 2009] Hattori, N.; Mochizuki, S.; Kishi, K.; Nakajima, T.; Takaishi, H.; DArmiento, J.; Okada, Y. MMP-13 plays a role in keratinocyte migration, angiogenesis, and contraction in mouse skin wound healing (2009), Am. J. Pathol., 175, 533-546.
[Fukui 2010] Fukui, T.; Suga, T.; Iida, R.H.; Morito, M.; Luan, X.; Diekwisch, T.G.; Nakamura, Y.; Yamane, A. BMP-2 regulates the formation of oral sulcus in mouse tongue by altering the balance between TIMP-1 and MMP-13 (2010), Anat. Rec. (Hoboken), 293, 1408-1415.
[Emingil 2010] Emingil, G.; Afacan, B.; Tervahartiala, T.; Toez, H.; Atilla, G.; Sorsa, T. GCF and serum myeloperoxidase and matrix metalloproteinase-13 levels in renal transplant patients (2010), Arch. Oral Biol., 55, 719-727.
[Choi 2009] Choi, H.M.; Lee, Y.A.; Lee, S.H.; Hong, S.J.; Hahm, D.H.; Choi, S.Y.; Yang, H.I.; Yoo, M.C.; Kim, K.S. Adiponectin may contribute to synovitis and joint destruction in rheumatoid arthritis by stimulating vascular endothelial growth factor, matrix metalloproteinase-1, and matrix metalloproteinase-13 expression in fibroblast-like synoviocytes more than proinflammatory mediators (2009), Arthritis Res. Ther., 11, R161.
[Boileau 2009] Boileau, C.; Martel-Pelletier, J.; Caron, J.; Msika, P.; Guillou, G.B.; Baudouin, C.; Pelletier, J.P. Protective effects of total fraction of avocado/soybean unsaponifiables on the structural changes in experimental dog osteoarthritis: inhibition of nitric oxide synthase and matrix metalloproteinase-13 (2009), Arthritis Res. Ther., 11, R41.
[Rasheed 2009] Rasheed, Z.; Anbazhagan, A.N.; Akhtar, N.; Ramamurthy, S.; Voss, F.R.; Haqqi, T.M. Green tea polyphenol epigallocatechin-3-gallate inhibits advanced glycation end product-induced expression of tumor necrosis factor-alpha and matrix metalloproteinase-13 in human chondrocytes (2009), Arthritis Res. Ther., 11, R71.
[Baragi 2009] Baragi, V.M.; Becher, G.; Bendele, A.M.; Biesinger, R.; Bluhm, H.; Boer, J.; Deng, H.; Dodd, R.; Essers, M.; Feuerstein, T. et al. A new class of potent matrix metalloproteinase 13 inhibitors for potential treatment of osteoarthritis: Evidence of histologic and clinical efficacy without musculoskeletal toxicity in rat models (2009), Arthritis Rheum., 60, 2008-2018.
[Hayashida 2009] Hayashida, M.; Okazaki, K.; Fukushi, J.; Sakamoto, A.; Iwamoto, Y. CCAAT/enhancer binding protein beta mediates expression of matrix metalloproteinase 13 in human articular chondrocytes in inflammatory arthritis (2009), Arthritis Rheum., 60, 708-716.
[Akhtar 2010] Akhtar, N.; Rasheed, Z.; Ramamurthy, S.; Anbazhagan, A.N.; Voss, F.R.; Haqqi, T.M. MicroRNA-27b regulates the expression of matrix metalloproteinase 13 in human osteoarthritis chondrocytes (2010), Arthritis Rheum., 62, 1361-1371.
[Borzi 2010] Borzi, R.M.; Olivotto, E.; Pagani, S.; Vitellozzi, R.; Neri, S.; Battistelli, M.; Falcieri, E.; Facchini, A.; Flamigni, F.; Penzo, M.; Platano, D.; Santi, S.; Facchini, A.; Marcu, K.B. Matrix metalloproteinase 13 loss associated with impaired extracellular matrix remodeling disrupts chondrocyte differentiation by concerted effects on multiple regulatory factors (2010), Arthritis Rheum., 62, 2370-2381.
[Settle 2010] Settle, S.; Vickery, L.; Nemirovskiy, O.; Vidmar, T.; Bendele, A.; Messing, D.; Ruminski, P.; Schnute, M.; Sunyer, T. Cartilage degradation biomarkers predict efficacy of a novel highly selective matrix metalloproteinase 13 inhibitor in a dog model of osteoarthritis: Multivariate analysis confirmed that modulation of type II collagen aggrecan degradation peptides paralle (2010), Arthritis Rheum., 62, 3006-3015.
[Cheng 2009] Cheng, C.; Tempel, D.; van Haperen, R.; van Damme, L.; Alguer, M.; Krams, R.; de Crom, R. Activation of MMP8 and MMP13 by angiotensin II correlates to severe intra-plaque hemorrhages and collagen breakdown in atherosclerotic lesions with a vulnerable phenotype (2009), Atherosclerosis, 204, 26-33.
[Lu 2010] Lu, D.Y.; Leung, Y.M.; Cheung, C.W.; Chen, Y.R.; Wong, K.L. Glial cell line-derived neurotrophic factor induces cell migration and matrix metalloproteinase-13 expression in glioma cells (2010), Biochem. Pharmacol., 80, 1201-1209.
[Achari 2009] Achari, Y.; Lu, T.; Katzenellenbogen, B.S.; Hart, D.A. Distinct roles for AF-1 and -2 of ER-alpha in regulation of MMP-13 promoter activity (2009), Biochim. Biophys. Acta, 1792, 211-220.
[Li 2009] Li, W.; Hu, Y.; Li, J.; Thomason, J.R.; DeVincentis, D.; Du, X.; Wu, J.; Hotchandani, R.; Rush, T.S.; Skotnicki, J.S.; Tam, S.; Chockalingam, P.S.; Morris, E.A.; Levin, J.I. 3,4-Disubstituted benzofuran P1 MMP-13 inhibitors: optimization of selectivity and reduction of protein binding (2009), Bioorg. Med. Chem. Lett., 19, 4546-4550.
[Heim-Riether 2009] Heim-Riether, A.; Taylor, S.J.; Liang, S.; Gao, D.A.; Xiong, Z.; Michael August, E.; Collins, B.K.; Farmer, B.T.; Haverty, K.; Hill-Drzewi, M.; Junker, H.D.; Mariana Margarit, S.; Moss, N.; Neumann, T.; Proudfoot, J.R.; Keenan, L.S.; Sekul, R.; Zhang, Q.; Li, J.; Farrow, N.A. Improving potency and selectivity of a new class of non-Zn-chelating MMP-13 inhibitors (2009), Bioorg. Med. Chem. Lett., 19, 5321-5324.
[Kolodziej 2010b] Kolodziej, S.A.; Hockerman, S.L.; DeCrescenzo, G.A.; McDonald, J.J.; Mischke, D.A.; Munie, G.E.; Fletcher, T.R.; Stehle, N.; Swearingen, C.; Becker, D.P. MMP-13 selective isonipecotamide alpha-sulfone hydroxamates (2010), Bioorg. Med. Chem. Lett., 20, 3561-3564.
[Gao 2010] Gao, D.A.; Xiong, Z.; Heim-Riether, A.; Amodeo, L.; August, E.M.; Cao, X.; Ciccarelli, L.; Collins, B.K.; Harrington, K.; Haverty, K.; Hill-Drzewi, M.; Li, X.; Liang, S.; Margarit, S.M.; Moss, N.; Nagaraja, N.; Proudfoot, J.; Roman, R.; Schlyer, S.; Keenan, L.S.; Taylor, S.; Wellenzohn, B.; Wiedenmayer, D.; Li, J.; Farrow, N.A. SAR studies of non-zinc-chelating MMP-13 inhibitors: improving selectivity and metabolic stability (2010), Bioorg. Med. Chem. Lett., 20, 5039-5043.
[Ziegler 2010] Ziegler, N.; Alonso, A.; Steinberg, T.; Woodnutt, D.; Kohl, A.; Muessig, E.; Schulz, S.; Tomakidi, P. Mechano-transduction in periodontal ligament cells identifies activated states of MAP-kinases p42/44 and p38-stress kinase as a mechanism for MMP-13 expression (2010), BMC Cell Biol., 11, 10.
[Tardif 2009] Tardif, G.; Hum, D.; Pelletier, J.; Duval, N.; Martel-Pelletier, J. Regulation of the IGFBP-5 and MMP-13 genes by the microRNAs miR-140 and miR-27a in human osteoarthritic chondrocytes (2009), BMC Musculoskelet. Disord., 10, 148.
[Ma 2009] Ma, O.; Cai, W.W.; Zender, L.; Dayaram, T.; Shen, J.; Herron, A.J.; Lowe, S.W.; Man, T.K.; Lau, C.C.; Donehower, L.A. MMP13, Birc2 (cIAP1), and Birc3 (cIAP2), amplified on chromosome 9, collaborate with p53 deficiency in mouse osteosarcoma progression (2009), Cancer Res., 69, 2559-2567.
[Nannuru 2010] Nannuru, K.C.; Futakuchi, M.; Varney, M.L.; Vincent, T.M.; Marcusson, E.G.; Singh, R.K. Matrix metalloproteinase (MMP)-13 regulates mammary tumor-induced osteolysis by activating MMP9 and transforming growth factor-beta signaling at the tumor-bone interface (2010), Cancer Res., 70, 3494-3504.
[Tan 2009a] Tan, T.W.; Yang, W.H.; Lin, Y.T.; Hsu, S.F.; Li, T.M.; Kao, S.T.; Chen, W.C.; Fong, Y.C.; Tang, C.H. Cyr61 increases migration and MMP-13 expression via alphavbeta3 integrin, FAK, ERK and AP-1-dependent pathway in human chondrosarcoma cells (2009), Carcinogenesis, 30, 258-268.
[Lederle 2010] Lederle, W.; Hartenstein, B.; Meides, A.; Kunzelmann, H.; Werb, Z.; Angel, P.; Mueller, M.M. MMP13 as a stromal mediator in controlling persistent angiogenesis in skin carcinoma (2010), Carcinogenesis, 31, 1175-1184.
[Lecomte 2011] Lecomte, J.; Louis, K.; Detry, B.; Blacher, S.; Lambert, V.; Bekaert, S.; Munaut, C.; Paupert, J.; Blaise, P.; Foidart, J.M.; Rakic, J.M.; Krane, S.M.; Noel, A. Bone marrow-derived mesenchymal cells and MMP13 contribute to experimental choroidal neovascularization (2011), Cell. Mol. Life Sci., 68, 677-686.
[Jiang 2010] Jiang, Y.; Abernathy, J.W.; Peatman, E.; Liu, H.; Wang, S.; Xu, D.H.; Kucuktas, H.; Klesius, P.; Liu, Z. Identification and characterization of matrix metalloproteinase-13 sequence structure and expression during embryogenesis and infection in channel catfish (Ictalurus punctatus) (2010), Dev. Comp. Immunol., 34, 590-597.
[Varga 2009] Varga, F.; Rumpler, M.; Spitzer, S.; Karlic, H.; Klaushofer, K. Osteocalcin attenuates T3- and increases vitamin D3-induced expression of MMP-13 in mouse osteoblasts (2009), Endocr. J., 56, 441-450.
[Kim 2009] Kim, K.S.; Oh, d.a..H.; Choi, H.M.; Bang, J.S.; Ryu, C.J.; Kim, J.H.; Yoo, M.C.; Yang, H.I. Pyrrolidine dithiocarbamate, a NF-kappaB inhibitor, upregulates MMP-1 and MMP-13 in IL-1beta-stimulated rheumatoid arthritis fibroblast-like synoviocytes (2009), Eur. J. Pharmacol., 613, 167-175.
[Selvamurugan 2009] Selvamurugan, N.; Shimizu, E.; Lee, M.; Liu, T.; Li, H.; Partridge, N.C. Identification and characterization of Runx2 phosphorylation sites involved in matrix metalloproteinase-13 promoter activation (2009), FEBS Lett., 583, 1141-1146.
[Mak 2010] Mak, I.W.; Seidlitz, E.P.; Cowan, R.W.; Turcotte, R.E.; Popovic, S.; Wu, W.C.; Singh, G.; Ghert, M. Evidence for the role of matrix metalloproteinase-13 in bone resorption by giant cell tumor of bone (2010), Hum. Pathol., 41, 1320-1329.
[Kumamoto 2009] Kumamoto, K.; Fujita, K.; Kurotani, R.; Saito, M.; Unoki, M.; Hagiwara, N.; Shiga, H.; Bowman, E.D.; Yanaihara, N.; Okamura, S.; Nagashima, M.; Miyamoto, K.; Takenoshita, S.; Yokota, J.; Harris, C.C. ING2 is upregulated in colon cancer and increases invasion by enhanced MMP13 expression (2009), Int. J. Cancer, 125, 1306-1315.
[Yang 2011] Yang, L.; Guo, A.; Gu, J.C. c-Jun N-terminal kinase and nuclear factor kappaB mediate nitric oxide-induced expression of matrix metalloproteinase-13 (2011), Int. Orthop., 35, 1261-1266.
[Wargelius 2010] Wargelius, A.; Fjelldal, P.; Grini, A.; Gil-Martens, L.; Kvamme, B.; Hansen, T. MMP-13 (Matrix MetalloProteinase 13) expression might be an indicator for increased ECM remodeling and early signs of vertebral compression in farmed Atlantic salmon (Salmo salar L.) (2010), J. Appl. Ichthyol., 26, 366-371.
[Yang 2009] Yang, C.M.; Hsieh, H.L.; Yao, C.C.; Hsiao, L.D.; Tseng, C.P.; Wu, C.B. Protein kinase C-delta transactivates platelet-derived growth factor receptor-alpha in mechanical strain-induced collagenase 3 (matrix metalloproteinase-13) expression by osteoblast-like cells (2009), J. Biol. Chem., 284, 26040-26050.
[Shimizu 2010] Shimizu, E.; Selvamurugan, N.; Westendorf, J.J.; Olson, E.N.; Partridge, N.C. HDAC4 represses matrix metalloproteinase-13 transcription in osteoblastic cells, and parathyroid hormone controls this repression (2010), J. Biol. Chem., 285, 9616-9626.
[Tan 2009b] Tan, T.W.; Lai, C.H.; Huang, C.Y.; Yang, W.H.; Chen, H.T.; Hsu, H.C.; Fong, Y.C.; Tang, C.H. CTGF enhances migration and MMP-13 up-regulation via alphanybeta3 integrin, FAK, ERK, and NF-kappaB-dependent pathway in human chondrosarcoma cells (2009), J. Cell. Biochem., 107, 345-356.
[Lu 2009] Lu, D.Y.; Yu, W.H.; Yeh, W.L.; Tang, C.H.; Leung, Y.M.; Wong, K.L.; Chen, Y.F.; Lai, C.H.; Fu, W.M. Hypoxia-induced matrix metalloproteinase-13 expression in astrocytes enhances permeability of brain endothelial cells (2009), J. Cell. Physiol., 220, 163-173.
[Hernandez Rios 2009] Hernandez Rios, M.; Sorsa, T.; Obregon, F.; Tervahartiala, T.; Valenzuela, M.A.; Pozo, P.; Dutzan, N.; Lesaffre, E.; Molas, M.; Gamonal, J. Proteolytic roles of matrix metalloproteinase (MMP)-13 during progression of chronic periodontitis: initial evidence for MMP-13/MMP-9 activation cascade (2009), J. Clin. Periodontol., 36, 1011-1017.
[Pirhan 2009] Pirhan, D.; Atilla, G.; Emingil, G.; Tervahartiala, T.; Sorsa, T.; Berdeli, A. MMP-13 promoter polymorphisms in patients with chronic periodontitis: effects on GCF MMP-13 levels and outcome of periodontal therapy (2009), J. Clin. Periodontol., 36, 474-481.
[Hong 2009] Hong, H.; Park, Y.K.; Choi, M.S.; Ryu, N.H.; Song, D.K.; Suh, S.I.; Nam, K.Y.; Park, G.Y.; Jang, B.C. Differential down-regulation of COX-2 and MMP-13 in human skin fibroblasts by glucosamine-hydrochloride (2009), J. Dermatol. Sci., 56, 43-50.
[Blaney Davidson 2009] Blaney Davidson, E.N.; Remst, D.F.; Vitters, E.L.; van Beuningen, H.M.; Blom, A.B.; Goumans, M.J.; van den Berg, W.B.; van der Kraan, P.M. Increase in ALK1/ALK5 ratio as a cause for elevated MMP-13 expression in osteoarthritis in humans and mice (2009), J. Immunol., 182, 7937-7945.
[Fortier 2010] Fortier, L.A.; Motta, T.; Greenwald, R.A.; Divers, T.J.; Mayr, K.G. Synoviocytes are more sensitive than cartilage to the effects of minocycline and doxycycline on IL-1alpha and MMP-13-induced catabolic gene responses (2010), J. Orthop. Res., 28, 522-528.
[Julovi 2010] Julovi, S.M.; Ito, H.; Nishitani, K.; Jackson, C.J.; Nakamura, T. Hyaluronan inhibits matrix metalloproteinase-13 in human arthritic chondrocytes via CD44 and P38 (2010), J. Orthop. Res., 29, 258-264.
[Tabuchi 2009] Tabuchi, S.; Sakuta, T.; Oyama, T.; Tokuda, M.; Tatsuyama, S.; Kajihara, T.; Nagaoka, S.; Beppu, M.; Sugihara, K.; Ikebe, T.; Shirasuna, K.; Torii, M. Runt-related gene 2 is involved in the inhibition of matrix metalloproteinase-13 expression by roxithromycin in human gingival epithelial cell cultures (2009), J. Periodontal Res., 44, 283-288.
[Kimura 2009] Kimura, H.; Yukitake, H.; Suzuki, H.; Tajima, Y.; Gomaibashi, K.; Morimoto, S.; Funabashi, Y.; Yamada, K.; Takizawa, M. The chondroprotective agent ITZ-1 inhibits interleukin-1beta-induced matrix metalloproteinase-13 production and suppresses nitric oxide-induced chondrocyte death (2009), J. Pharmacol. Sci., 110, 201-211.
[Li 2011] Li, J.J.; Johnson, A.R. Selective MMP13 inhibitors (2011), Med. Res. Rev., 31, 863-894.
[Im 2009] Im, H.; Sharrocks, A.; Lin, X.; Yan, D.; Kim, J.; Van Wijnen, A.; Hipskind, R. Basic fibroblast growth factor induces matrix metalloproteinase-13 via eRK MAP kinase-altered phosphorylation and sumoylation of Elk-1 in human adult articular chondrocytes (2009), Open Access Rheumatol., 1, 151-161.
[Kardesler 2010] Kardesler, L.; Biyikoglu, B.; Cetinkalp, S.; Pitkala, M.; Sorsa, T.; Buduneli, N. Crevicular fluid matrix metalloproteinase-8, -13, and TIMP-1 levels in type 2 diabetics (2010), Oral Dis., 16, 476-481.
[Leonardi 2010] Leonardi, R.; Matthews, J.B.; Caltabiano, R.; Greco, M.; Lombardo, C.; Loreto, C.; Santarelli, A.; Muzio, L.L. MMP-13 expression in keratocyst odontogenic tumour associated with NBCCS and sporadic keratocysts (2010), Oral Dis., 16, 795-800.
[Ahmad 2009b] Ahmad, R.; El Mabrouk, M.; Sylvester, J.; Zafarullah, M. Human osteoarthritic chondrocytes are impaired in matrix metalloproteinase-13 inhibition by IFN-gamma due to reduced IFN-gamma receptor levels (2009), Osteoarthritis Cartilage, 17, 1049-1055.
[Long 2010] Long, D.L.; Loeser, R.F. p38gamma mitogen-activated protein kinase suppresses chondrocyte production of MMP-13 in response to catabolic stimulation (2010), Osteoarthritis Cartilage, 18, 1203-1210.
[Kothapalli 2010] Kothapalli, R.; Khan, A.M.; Basappa, A.M.; Gopalsamy, A.; Chong, Y.S.; Annamalai, L. Cheminformatics-based drug design approach for identification of inhibitors targeting the characteristic residues of MMP-13 hemopexin domain (2010), PLoS ONE, 5, e12494.
[Kim 2010] Kim, K.S.; Choi, H.M.; Lee, Y.A.; Choi, I.A.; Lee, S.H.; Hong, S.J.; Yang, H.I.; Yoo, M.C. Expression levels and association of gelatinases MMP-2 and MMP-9 and collagenases MMP-1 and MMP-13 with VEGF in synovial fluid of patients with arthritis (2010), Rheumatol. Int., 31, 543-547.
[Cho 2010] Cho, B.S.; Roelofs, K.J.; Ford, J.W.; Henke, P.K.; Upchurch, G.R. Decreased collagen and increased matrix metalloproteinase-13 in experimental abdominal aortic aneurysms in males compared with females (2010), Surgery, 147, 258-267.
[Li 2010] Li, C.H.; Cheng, Y.W.; Liao, P.L.; Yang, Y.T.; Kang, J.J. Chloramphenicol causes mitochondrial stress, decreases ATP biosynthesis, induces matrix metalloproteinase-13 expression, and solid-tumor cell invasion (2010), Toxicol. Sci., 116, 140-150.
[Giano 2011] Giano, M.C.; Pochan, D.J.; Schneider, J.P. Controlled biodegradation of self-assembling beta-hairpin peptide hydrogels by proteolysis with matrix metalloproteinase-13 (2011), Biomaterials, 32, 6471-6477.
[Fobian 2011] Fobian, Y.M.; Freskos, J.N.; Barta, T.E.; Bedell, L.J.; Heintz, R.; Kassab, D.J.; Kiefer, J.R.; Mischke, B.V.; Molyneaux, J.M.; Mullins, P.; Munie, G.E.; Becker, D.P. MMP-13 selective alpha-sulfone hydroxamates: Identification of selective P1 amides (2011), Bioorg. Med. Chem. Lett., 21, 2823-2825.
[De Savi 2011] De Savi, C.; Morley, A.D.; Ting, A.; Nash, I.; Karabelas, K.; Wood, C.M.; James, M.; Norris, S.J.; Karoutchi, G.; Rankine, N.; Hamlin, G.; Macfaul, P.A.; Ryan, D.; Baker, S.V.; Hargreaves, D.; Gerhardt, S. Selective non zinc binding inhibitors of MMP13 (2011), Bioorg. Med. Chem. Lett., 21, 4215-4219.
[Tommasi 2011] Tommasi, R.A.; Weiler, S.; McQuire, L.W.; Rogel, O.; Chambers, M.; Clark, K.; Doughty, J.; Fang, J.; Ganu, V.; Grob, J.; Goldberg, R.; Goldstein, R.; Lavoie, S.; Kulathila, R.; Macchia, W.; Melton, R.; Springer, C.; Walker, M.; Zhang, J.; Zhu, L.; Shultz, M. Potent and selective 2-naphthylsulfonamide substituted hydroxamic acid inhibitors of matrix metalloproteinase-13 (2011), Bioorg. Med. Chem. Lett., 21, 6440-6445.
[Zhang 2010] Zhang, L.; Yang, M.; Yang, D.; Cavey, G.; Davidson, P.; Gibson, G. Molecular interactions of MMP-13 C-terminal domain with chondrocyte proteins (2010), Connect. Tissue Res., 51, 230-239.
[Taylor 2011] Taylor, S.J.; Abeywardane, A.; Liang, S.; Muegge, I.; Padyana, A.K.; Xiong, Z.; Hill-Drzewi, M.; Farmer, B.; Li, X.; Collins, B.; Li, J.X.; Heim-Riether, A.; Proudfoot, J.; Zhang, Q.; Goldberg, D.; Zuvela-Jelaska, L.; Zaher, H.; Li, J.; Farrow, N.A. Fragment-based discovery of indole inhibitors of matrix metalloproteinase-13 (2011), J. Med. Chem., 54, 8174-8187.
[Meierjohann 2010] Meierjohann, S.; Hufnagel, A.; Wende, E.; Kleinschmidt, M.A.; Wolf, K.; Friedl, P.; Gaubatz, S.; Schartl, M. MMP13 mediates cell cycle progression in melanocytes and melanoma cells: in vitro studies of migration and proliferation (2010), Mol. Cancer, 9, 201.
[Waldron 2018] Waldron, A.L.; Schroder, P.A.; Bourgon, K.L.; Bolduc, J.K.; Miller, J.L.; Pellegrini, A.D.; Dubois, A.L.; Blaszkiewicz, M.; Townsend, K.L.; Rieger, S. Oxidative stress-dependent MMP-13 activity underlies glucose neurotoxicity (2018), J. Diabetes Complicat., 32, 249-257 .
[Zhang 2015] Zhang, R.; Zhang, L.; Li, C.; Chen, B.; Li, Q.; Fang, X.; Shen, Y. Refolding of recombinant histidine-tagged catalytic domain of MMP-13 from escherichia coli with ion-exchange chromatography for higher bioactivity (2015), J. Liq. Chromatogr. Relat. Technol., 38, 561-568 .
[Zhang 2016] Zhang, X.; Wang, J.; Liu, M.; Wang, S.; Zhang, H.; Zhao, Y. Cloning, expression, purification, and characterization of the catalytic domain of sika deer MMP-13 (2016), Protein Expr. Purif., 127, 16-21 .